Cystine
Mesocricetus auratus, Comparative Toxicogenomics Database, MeSH D003553

Interactions in context:
- [diethyl maleate results in increased expression of SLC7A11 mRNA] which results in increased uptake of Cystine (PMID 12235164)
